MNXR131106: ditrans,polycis-undecaprenyl-diphosphate synthase [(2E,6E)-farnesyl-diphosphate specific]

Reaction: 7 diphosphate + undecaprenyl diphosphate = cis,trans,trans-Geranylgeranyl diphosphate + 7 isopentenyl diphosphate
Not balanced or not checked.
Compounds:
- diphosphate (MNXM11; chebi:33019), HO7P2, charge -3, SMILES [H]OP(=O)([O-])OP(=O)([O-])[O-]
- undecaprenyl diphosphate (MNXM1364680; chebi:53042), C55H92O7P2, charge 0, SMILES CC(C)=CCCC(C)=CCCC(C)=CCCC(C)=CCCC(C)=CCCC(C)=CCCC(C)=CCCC(C)=CCCC(C)=CCCC(C)=CCCC(C)=CCOP(=O)(O)OP(=O)(O)O
- cis,trans,trans-Geranylgeranyl diphosphate (MNXM167437; sabiorkM:27415)
- isopentenyl diphosphate (MNXM83; chebi:128769), C5H9O7P2, charge -3, SMILES C=C(C)CCOP(=O)([O-])OP(=O)([O-])[O-]
EC numbers: 2.5.1.31 (ditrans,polycis-undecaprenyl-diphosphate synthase [(2E,6E)-farnesyl-diphosphate specific])

The same reaction in each source database:
- SABIO-RK 12138: 7 Isopentenyl diphosphate + cis,trans,trans-Geranylgeranyl diphosphate = 7 Diphosphate + Undecaprenyl diphosphate
